Valproic acid pathway
Homo sapiens pathway, WikiPathways WP3871
Classified as: neuron; xenobiotic metabolic pathway; epilepsy; valproic acid drug pathway; hepatocyte

Valproic acid is a drug used for treatment and management of seizure disorders, mania and prophylactic treatment of migraine headache. In epileptics, valproic acid is used to control absence seizures, tonic-clonic seizures (grand mal), complex partial seizures, and the seizures associated with Lennox-Gastaut syndrome. 
Valproic Acid dissociates to the valproate ion in the gastrointestinal tract and then binds to and inhibits GABA transaminase. The drug's anticonvulsant activity may be related to increased brain concentrations of gamma-aminobutyric acid (GABA), an inhibitory neurotransmitter in the CNS, by inhibiting enzymes that catabolize GABA or block the reuptake of GABA into glia and nerve endings. Valproic Acid may also work by suppressing repetitive neuronal firing through inhibition of voltage-sensitive sodium channels. It is also a histone deacetylase inhibitor. Valproic acid has also been shown to be an inhibitor of an enzyme called histone deacetylase 1 (HDAC1). HDAC1 is needed for HIV to remain in infected cells. A study published in August 2005 revealed that patients treated with valproic acid in addition to highly active antiretroviral therapy (HAART) showed a 75% reduction in latent HIV infection. 
Source: description from http://www.drugbank.ca/drugs/DB00313
Metabolic pathway from: http://smpdb.ca/view/SMP00635

Proteins on this pathway have targeted assays available via the CPTAC Assay Portal.

How the pathway is wired:
- Valproic acid => 3-Hydroxyvalproic acid (catalysed by CYP2A6)
- Valproic acid -| ABAT
- Valproic acid -| HDAC1
- Valproic acid => 4-ene-Valproic acid (catalysed by (CYP2B6, CYP2C9, CYP2A6))
- Valproic acid -| Re-uptake of GABA
- Valproic acid -> Valproic acid glucuronide (catalysed by UGT1A3)
- Valproic acid => Valproic acid CoA (catalysed by ACSM1)
- Valproic acid => 3-ene-Valproic acid CoA
- Valproic acid => 5-Hydroxyvalproic acid (catalysed by (CYP2B6, CYP2C9, CYP2A6))
- Valproic acid => 4-Hydroxyvalproic acid (catalysed by (CYP2B6, CYP2C9, CYP2A6))
- 3-Hydroxyvalproic acid => 3-Oxovalproic acid
- ABAT -> GABA
- 4-ene-Valproic acid => 2-Propyl-2,4-pentadienoic acid
- 4-ene-Valproic acid => 4-ene-Valproic acid CoA (catalysed by ACADSB)
- 4-ene-Valproic acid CoA => 2,3-diene-Valproic acid-CoA
- Valproic acid CoA => 2-ene-Valproic acid CoA (catalysed by IVD, ACADSB)
- 2-ene-Valproic acid CoA => 3-Hydroxyvalproic acid CoA (catalysed by EHHADH)
- 2-ene-Valproic acid CoA => 3-ene-Valproic acid CoA
- 3-Hydroxyvalproic acid CoA => 3-oxo-Valproic acid CoA (catalysed by HSD17B10)
- 3-Hydroxyvalproic acid CoA => Pentanoyl-CoA (catalysed by HADHB:HADHA complex)
- 3-Hydroxyvalproic acid CoA => Propionyl-CoA (catalysed by HADHB:HADHA complex)
- 3-ene-Valproic acid CoA => 2,3-diene-Valproic acid-CoA
- 5-Hydroxyvalproic acid => 2-Propylglutaric acid
- Uridine diphosphate glucuronic acid => Uridine 5'-diphosphate

Also drawn, without a connecting line: 2-n-Propyl-4-oxopentanoic acid

Members (13): ACSM1, HADHB, UGT1A3, EHHADH, CYP2B6, HDAC1, HSD17B10, HADHA, CYP2A6, CYP2C9, ACADSB, IVD, ABAT

Compounds: GABA, Pentanoyl-CoA, 3-Oxovalproic acid, 2-Propylglutaric acid, 3-Hydroxyvalproic acid, 2-Propyl-2,4-pentadienoic acid, 3-ene-Valproic acid CoA, 4-ene-Valproic acid, 2-n-Propyl-4-oxopentanoic acid, 4-ene-Valproic acid CoA, 2,3-diene-Valproic acid-CoA, Propionyl-CoA, 4-Hydroxyvalproic acid, Uridine 5'-diphosphate, 3-Hydroxyvalproic acid CoA, 3-oxo-Valproic acid CoA, Valproic acid CoA, 2-ene-Valproic acid CoA, 5-Hydroxyvalproic acid, Valproic acid, Uridine diphosphate glucuronic acid, Valproic acid glucuronide

Diagram labels: Metabolism; Mode of action; Increased levels
References:
- Argikar UA et al. (2009) Effect of aging on glucuronidation of valproic acid in human liver microsomes and the role of UDP-glucuronosyltransferase UGT1A4, UGT1A8, and UGT1A10. Drug Metab Dispos. PMID 18838507
- Chung JY et al. (2008) Pharmacokinetic and pharmacodynamic interaction of lorazepam and valproic acid in relation to UGT2B7 genetic polymorphism in healthy subjects. Clin Pharmacol Ther. PMID 17687269
- Kassahun K et al. (1991) Identification and characterization of the glutathione and N-acetylcysteine conjugates of (E)-2-propyl-2,4-pentadienoic acid, a toxic metabolite of valproic acid, in rats and humans. Drug Metab Dispos. PMID 1676665
- . PMID 15761113
- Sadeque AJ et al. (1997) Human CYP2C9 and CYP2A6 mediate formation of the hepatotoxin 4-ene-valproic acid. J Pharmacol Exp Ther. PMID 9353388
- Li J et al. (1991) Mitochondrial metabolism of valproic acid. Biochemistry. PMID 1988037
- Ho PC et al. (2003) Influence of CYP2C9 genotypes on the formation of a hepatotoxic metabolite of valproic acid in human liver microsomes. Pharmacogenomics J. PMID 14597963
- Ito M et al. (1990) The enzymatic basis for the metabolism and inhibitory effects of valproic acid: dehydrogenation of valproyl-CoA by 2-methyl-branched-chain acyl-CoA dehydrogenase. Biochim Biophys Acta. PMID 2112956
- Kassahun K et al. (1994) Metabolic activation of unsaturated derivatives of valproic acid. Identification of novel glutathione adducts formed through coenzyme A-dependent and -independent processes. Chem Biol Interact. PMID 8168173
- Kiang TK et al. (2006) Contribution of CYP2C9, CYP2A6, and CYP2B6 to valproic acid metabolism in hepatic microsomes from individuals with the CYP2C9*1/*1 genotype. Toxicol Sci. PMID 16945988
- Luís PB et al. (2011) Valproic acid utilizes the isoleucine breakdown pathway for its complete β-oxidation. Biochem Pharmacol. PMID 21843514